NCL
Organism: Homo sapiens

Complexes listed under this subunit:
- NUCLEOLIN x2 [PDB; PDB:9cb5]
- DGCR8-NCL complex: NUCLEOLIN, DGCR8 [CORUM, Compleat; PMID 17765891]
- CD28-transactivation complex: CD28, NUCLEOLIN [CORUM, Compleat; PMID 12324461]